Protein complexes predicted from mass spectrometry experiments, hu.MAP 3.0, confidence level 2 of 6 (1 is the highest)
Organism: Homo sapiens

Complex 07189.1: PCDH17, DCBLD1, PCDH12
Complex 07190.1: SOWAHB, DIAPH2
Complex 07191.1: IPO5, H2AB1, NOL9, WDR18, SENP3, LAS1L
Complex 07192.1: MAGEB2, ZNF48
Complex 07193.1: CHRNB2, ST6GALNAC6, DSE
Complex 07194.1: TFAM, ZNF672, ZNF57, KCTD17, REPIN1, NLRP1, THAP9, ZNF358
Complex 07195.1: ZNF316, ZNF324, ZNF92, ZNF169, RBAK
Complex 07196.1: PIGN, BRI3BP, SIGMAR1, VEZT
Complex 07197.1: RGPD3, PPARD
Complex 07198.1: ECI2, ECH1, NEURL4, FBXL5
Complex 07199.1: SCHIP1, CCDC184, HEATR5A, C21orf91, FEZ2, SCOC, TBC1D30
Complex 07200.1: ZNF732, ZNF14, ZNF142, MAP3K1, ZNF485, PURG
Complex 07201.1: IPO5, RANBP6, AVPI1, ARMCX3
Complex 07202.1: ESPL1, DDX11
Complex 07203.1: RBP1, ARID5B, MIER3, MIER1, H2BC26, BAHD1, H2BC1, H2BC13, CDYL
Complex 07204.1: MDM4, SPATA46, ASRGL1, PELI1
Complex 07205.1: STX17, SLC18B1
Complex 07206.1: MAPKAPK2, MAPK11
Complex 07207.1: GNB5, RGS7
Complex 07208.1: MAGOH, PYM1
Complex 07209.1: RGS14, GNAI3, GNG11, SMPDL3B
Complex 07210.1: WDR47, KIF24, GLIS2
Complex 07211.1: CLGN, RPN1, DDOST, DAD1, STT3B, LMF2, MAGT1, TMEM231
Complex 07212.1: TOMM34, N4BP2, ITPKC, MTBP, UHRF2, NPAS1
Complex 07213.1: DLD, DBT, DLST, KGD4, OGDH, TCAIM
Complex 07214.1: VSTM1, TMBIM1, ZDHHC18
Complex 07215.1: FTL, PSKH1, ERCC6L2, NEK5, KMT5C, COQ10B
Complex 07216.1: CD1B, PDIA3, ITPRIP, ALPK1
Complex 07217.1: ANG, RNASE2, RNH1, HOXA6, RNASE4, HOXA4
Complex 07218.1: MAGEB2, CDK12
Complex 07219.1: ZNF17, LTBP2, ZNF497, ZNF526, ZNF607, PGPEP1
Complex 07220.1: MORN2, CCDC120
Complex 07221.1: ECHDC3, LDHAL6B
Complex 07222.1: CRYGD, EMCN
Complex 07223.1: DPP4, SAMD9, CXCL17, RPTN, VSIG10L, FNDC5
Complex 07224.1: TRIB3, APOBEC3C
Complex 07225.1: HNRNPR, HNRNPL, HNRNPH3, TNK1, ELAVL1, FAM120A, RALY
Complex 07226.1: PLPP2, CD9, IGDCC4
Complex 07227.1: ALX3, PRRX1, NDUFAF7
Complex 07228.1: MTHFD1L, ACSF2
